mannose 1-phosphate
Rattus norvegicus, Comparative Toxicogenomics Database, MeSH C047217

Effects on cell and tissue processes:
- [ammonium 2,3,3,3-tetrafluoro-2-(heptafluoropropoxy)-propanoate affects carbohydrate metabolic process] which results in increased abundance of mannose 1-phosphate, in Liver (PMID 38583503)
